Curated chemical-gene interactions, Comparative Toxicogenomics Database (part 12 of 72)
Organism: Homo sapiens

- [Air Pollutants results in increased abundance of the compound] which results in increased expression of CEP104 mRNA (PMID 38156290)
- [Vehicle Emissions results in increased abundance of the compound] which affects the expression of CEP104 mRNA (PMID 36877189)
- [Air Pollutants results in increased abundance of the compound] which results in increased expression of CEP164 mRNA (PMID 38156290)
- [Air Pollutants results in increased abundance of the compound] which results in decreased expression of CEP170 mRNA (PMID 37586242)
- [Vehicle Emissions results in increased abundance of the compound] which results in decreased expression of CEP170 mRNA (PMID 36877189)
- [Air Pollutants results in increased abundance of the compound] which results in increased expression of CEP170B mRNA (PMID 38156290)
- [[Gasoline co-treated with 1-Butanol] results in increased abundance of [the compound co-treated with Polycyclic Aromatic Hydrocarbons]] which results in increased expression of CEP19 mRNA (PMID 29432896)
- [Gasoline results in increased abundance of [the compound co-treated with Polycyclic Aromatic Hydrocarbons]] which results in increased expression of CEP19 mRNA (PMID 29432896)
- [[Gasoline co-treated with 1-Butanol] results in increased abundance of [the compound co-treated with Polycyclic Aromatic Hydrocarbons]] which results in decreased expression of CEP192 mRNA (PMID 29432896)
- [[Gasoline co-treated with isobutyl alcohol] results in increased abundance of [the compound co-treated with Polycyclic Aromatic Hydrocarbons]] which results in decreased expression of CEP192 mRNA (PMID 29432896)
- [Gasoline results in increased abundance of [the compound co-treated with Polycyclic Aromatic Hydrocarbons]] which results in decreased expression of CEP192 mRNA (PMID 29432896)
- [Air Pollutants results in increased abundance of the compound] which results in decreased expression of CEP290 mRNA (PMID 37586242)
- [Air Pollutants results in increased abundance of the compound] which results in decreased expression of CEP63 mRNA (PMID 37586242)
- [Vehicle Emissions results in increased abundance of the compound] which results in increased expression of CEP70 mRNA (PMID 36877189)
- [Air Pollutants results in increased abundance of the compound] which results in decreased expression of CEP76 mRNA (PMID 37586242)
- [Air Pollutants results in increased abundance of the compound] which results in decreased expression of CEP78 mRNA (PMID 37586242)
- [[Gasoline co-treated with 1-Butanol] results in increased abundance of [the compound co-treated with Polycyclic Aromatic Hydrocarbons]] which results in decreased expression of CEP85 mRNA (PMID 29432896)
- [[Gasoline co-treated with 1-Butanol] results in increased abundance of [the compound co-treated with Polycyclic Aromatic Hydrocarbons]] which results in decreased expression of CEPT1 mRNA (PMID 29432896)
- [Gasoline results in increased abundance of [the compound co-treated with Polycyclic Aromatic Hydrocarbons]] which results in decreased expression of CEPT1 mRNA (PMID 29432896)
- [Air Pollutants results in increased abundance of the compound] which results in decreased expression of CERK mRNA (PMID 37586242)
- [Air Pollutants results in increased abundance of the compound] which results in increased expression of CERS1 mRNA (PMID 38156290)
- [Vehicle Emissions results in increased abundance of the compound] which results in decreased expression of CERS2 mRNA (PMID 36877189)
- [Air Pollutants results in increased abundance of the compound analog] which results in decreased expression of CERS4 mRNA (PMID 38156290)
- [Vehicle Emissions results in increased abundance of the compound] which results in increased expression of CERS5 mRNA (PMID 36877189)
- [Air Pollutants results in increased abundance of the compound] which results in decreased expression of CETN3 mRNA (PMID 37586242)
- [[Gasoline co-treated with Ethanol] results in increased abundance of [the compound co-treated with Polycyclic Aromatic Hydrocarbons]] which results in decreased expression of CETN3 mRNA (PMID 29432896)
- [Air Pollutants results in increased abundance of the compound] which results in increased expression of CFAP126 mRNA (PMID 37586242)
- [Air Pollutants results in increased abundance of the compound] which results in decreased expression of CFAP20 mRNA (PMID 37586242)
- [[Gasoline co-treated with 1-Butanol] results in increased abundance of [the compound co-treated with Polycyclic Aromatic Hydrocarbons]] which results in increased expression of CFAP251 mRNA (PMID 29432896)
- [[Gasoline co-treated with Ethanol] results in increased abundance of [the compound co-treated with Polycyclic Aromatic Hydrocarbons]] which results in increased expression of CFAP251 mRNA (PMID 29432896)
- [[Gasoline co-treated with isobutyl alcohol] results in increased abundance of [the compound co-treated with Polycyclic Aromatic Hydrocarbons]] which results in increased expression of CFAP251 mRNA (PMID 29432896)
- [Gasoline results in increased abundance of [the compound co-treated with Polycyclic Aromatic Hydrocarbons]] which results in increased expression of CFAP251 mRNA (PMID 29432896)
- [Air Pollutants results in increased abundance of the compound] which results in increased expression of CFAP263 mRNA (PMID 38156290)
- [Air Pollutants results in increased abundance of the compound] which results in decreased expression of CFAP410 mRNA (PMID 38156290)
- [Air Pollutants results in increased abundance of the compound] which results in decreased expression of CFAP45 mRNA (PMID 38156290)
- [Air Pollutants results in increased abundance of the compound] which results in increased expression of CFAP53 mRNA (PMID 38156290)
- [Air Pollutants results in increased abundance of the compound] which results in increased expression of CFAP58 mRNA (PMID 38156290)
- [Air Pollutants results in increased abundance of the compound] which results in increased expression of CFAP97 mRNA (PMID 38156290)
- [Air Pollutants results in increased abundance of the compound analog] which results in increased expression of CFB mRNA (PMID 38156290)
- [Air Pollutants results in increased abundance of the compound] which results in increased expression of CFB mRNA (PMID 37586242)
- [Air Pollutants results in increased abundance of the compound analog] which results in decreased expression of CFD mRNA (PMID 38156290)
- [Air Pollutants results in increased abundance of the compound] which results in decreased expression of CFD mRNA (PMID 38156290, 38200189)
- [Air Pollutants results in increased abundance of the compound analog] which results in decreased expression of CFH mRNA (PMID 38156290)
- [Air Pollutants results in increased abundance of the compound] which results in decreased expression of CFH mRNA (PMID 37586242, 38156290)
- [Air Pollutants results in increased abundance of the compound] which results in decreased expression of CFL1 mRNA (PMID 38200189)
- [Air Pollutants results in increased abundance of the compound] which results in decreased expression of CFL2 mRNA (PMID 37586242)
- [CFTR protein mutant form results in increased susceptibility to the compound] which results in increased expression of CFLAR mRNA (PMID 33206642)
- [Air Pollutants results in increased abundance of the compound] which results in decreased expression of CFP mRNA (PMID 38200189)
- CFTR protein mutant form promotes the reaction [the compound results in increased expression of CXCL8 mRNA] (PMID 33206642)
- CFTR protein mutant form promotes the reaction [the compound results in increased expression of IL6 mRNA] (PMID 33206642)
- CFTR protein mutant form promotes the reaction [the compound results in increased expression of NQO1 mRNA] (PMID 33206642)
- CFTR protein mutant form promotes the reaction [the compound results in increased expression of SOD1 mRNA] (PMID 33206642)
- CFTR protein mutant form promotes the reaction [the compound results in increased expression of SOD2 mRNA] (PMID 33206642)
- [CFTR protein mutant form results in increased susceptibility to the compound] which results in increased expression of GSTA1 mRNA (PMID 33206642)
- [CFTR protein mutant form results in increased susceptibility to the compound] which results in increased expression of H2AX mRNA (PMID 33206642)
- [CFTR protein mutant form results in increased susceptibility to the compound] which results in increased expression of PRDX2 mRNA (PMID 33206642)
- [CFTR protein mutant form results in increased susceptibility to the compound] which results in increased expression of S100A9 mRNA (PMID 33206642)
- [CFTR protein mutant form results in increased susceptibility to the compound] which results in increased expression of SCARA3 mRNA (PMID 33206642)
- [CFTR protein mutant form results in increased susceptibility to the compound] which results in increased expression of SOD3 mRNA (PMID 33206642)
- [CFTR protein mutant form results in increased susceptibility to the compound] which results in increased expression of SRXN1 mRNA (PMID 33206642)
- naringenin inhibits the reaction [[Vehicle Emissions results in increased abundance of the compound] which results in decreased expression of CFTR mRNA] (PMID 31301536)
- naringenin inhibits the reaction [[Vehicle Emissions results in increased abundance of the compound] which results in decreased expression of CFTR protein] (PMID 31301536)
- Roflumilast inhibits the reaction [[Vehicle Emissions results in increased abundance of the compound] which results in decreased expression of CFTR mRNA] (PMID 31301536)
- Roflumilast inhibits the reaction [[Vehicle Emissions results in increased abundance of the compound] which results in decreased expression of CFTR protein] (PMID 31301536)
- [Vehicle Emissions results in increased abundance of the compound] which results in decreased expression of CFTR mRNA (PMID 31301536)
- [Vehicle Emissions results in increased abundance of the compound] which results in decreased expression of CFTR protein (PMID 31301536)
- [Air Pollutants results in increased abundance of the compound analog] which results in increased expression of CGAS mRNA (PMID 38156290)
- [Air Pollutants results in increased abundance of the compound] which results in increased expression of CGAS mRNA (PMID 38156290)
- [[Gasoline co-treated with Ethanol] results in increased abundance of [the compound co-treated with Polycyclic Aromatic Hydrocarbons]] which results in decreased expression of CGGBP1 mRNA (PMID 29432896)
- [Air Pollutants results in increased abundance of the compound analog] which results in decreased expression of CGN mRNA (PMID 38156290)
- [Air Pollutants results in increased abundance of the compound] which results in decreased expression of CGN mRNA (PMID 38156290)
- [Air Pollutants results in increased abundance of the compound] which results in increased expression of CGN mRNA (PMID 37586242)
- [Air Pollutants results in increased abundance of the compound] which results in decreased expression of CGRRF1 mRNA (PMID 37586242)
- [Air Pollutants results in increased abundance of the compound analog] which results in increased expression of CHAC1 mRNA (PMID 38156290)
- [Air Pollutants results in increased abundance of the compound] which results in increased expression of CHAC1 mRNA (PMID 38156290)
- [[Gasoline co-treated with Ethanol] results in increased abundance of [the compound co-treated with Polycyclic Aromatic Hydrocarbons]] which results in increased expression of CHAC1 mRNA (PMID 29432896)
- [Gasoline results in increased abundance of [the compound co-treated with Polycyclic Aromatic Hydrocarbons]] which results in increased expression of CHAC1 mRNA (PMID 29432896)
- [Air Pollutants results in increased abundance of the compound] which results in decreased expression of CHAC2 mRNA (PMID 37586242)
- [Air Pollutants results in increased abundance of the compound] which results in decreased expression of CHAD mRNA (PMID 38200189)
- [Air Pollutants results in increased abundance of the compound] which results in decreased expression of CHAMP1 mRNA (PMID 37586242)
- [Air Pollutants results in increased abundance of the compound] which results in decreased expression of CHCHD1 mRNA (PMID 37586242)
- [Air Pollutants results in increased abundance of the compound] which results in decreased expression of CHCHD2 mRNA (PMID 37586242)
- [[Gasoline co-treated with Ethanol] results in increased abundance of [the compound co-treated with Polycyclic Aromatic Hydrocarbons]] which results in increased expression of CHCHD2P6 mRNA (PMID 29432896)
- [[Gasoline co-treated with isobutyl alcohol] results in increased abundance of [the compound co-treated with Polycyclic Aromatic Hydrocarbons]] which results in increased expression of CHCHD2P6 mRNA (PMID 29432896)
- [Air Pollutants results in increased abundance of the compound] which results in decreased expression of CHCHD4 mRNA (PMID 37586242)
- 2-methyl-2H-pyrazole-3-carboxylic acid (2-methyl-4-o-tolylazophenyl)amide inhibits the reaction [the compound results in decreased expression of CHCHD7 mRNA] (PMID 28655636)
- [Air Pollutants results in increased abundance of the compound] which results in decreased expression of CHCHD7 mRNA (PMID 37586242)
- [Vehicle Emissions results in increased abundance of the compound] which affects the expression of CHCHD7 mRNA (PMID 36877189)
- [Air Pollutants results in increased abundance of the compound] which results in decreased expression of CHD1 mRNA (PMID 37586242)
- [Air Pollutants results in increased abundance of the compound] which results in decreased expression of CHD3 mRNA (PMID 38156290)
- [Vehicle Emissions results in increased abundance of the compound] which results in increased expression of CHD4 mRNA (PMID 36877189)
- [Vehicle Emissions results in increased abundance of the compound] which results in decreased expression of CHD8 mRNA (PMID 36877189)
- [[Gasoline co-treated with isobutyl alcohol] results in increased abundance of [the compound co-treated with Polycyclic Aromatic Hydrocarbons]] which results in decreased expression of CHD9 mRNA (PMID 29432896)
- 2-methyl-2H-pyrazole-3-carboxylic acid (2-methyl-4-o-tolylazophenyl)amide inhibits the reaction [the compound results in decreased expression of CHEK1 mRNA] (PMID 28655636)
- [Vehicle Emissions results in increased abundance of the compound] which results in decreased expression of CHEK1 mRNA (PMID 36877189)
- [Vehicle Emissions results in increased abundance of the compound] which results in increased expression of CHERP mRNA (PMID 36877189)
- [Air Pollutants results in increased abundance of the compound analog] which results in increased expression of CHI3L1 mRNA (PMID 38156290)
- [Air Pollutants results in increased abundance of the compound] which results in increased expression of CHI3L1 mRNA (PMID 38156290)
- 2-methyl-2H-pyrazole-3-carboxylic acid (2-methyl-4-o-tolylazophenyl)amide inhibits the reaction [the compound results in decreased expression of CHI3L2 mRNA] (PMID 28655636)
- [Air Pollutants results in increased abundance of the compound] which results in increased expression of CHIAP2 mRNA (PMID 37586242)
- [Air Pollutants results in increased abundance of the compound analog] which results in increased expression of CHIC2 mRNA (PMID 38156290)
- [Air Pollutants results in increased abundance of the compound] which results in decreased expression of CHIC2 mRNA (PMID 37586242)
- [Air Pollutants results in increased abundance of the compound] which results in increased expression of CHIC2 mRNA (PMID 38156290)
- 2-methyl-2H-pyrazole-3-carboxylic acid (2-methyl-4-o-tolylazophenyl)amide inhibits the reaction [the compound results in decreased expression of CHKB-DT mRNA] (PMID 28655636)
- [[Gasoline co-treated with 1-Butanol] results in increased abundance of [the compound co-treated with Polycyclic Aromatic Hydrocarbons]] which results in increased expression of CHMP1A mRNA (PMID 29432896)
- [Gasoline results in increased abundance of [the compound co-treated with Polycyclic Aromatic Hydrocarbons]] which results in increased expression of CHMP1A mRNA (PMID 29432896)
- [Air Pollutants results in increased abundance of the compound] which results in decreased expression of CHMP2B mRNA (PMID 37586242)
- [Air Pollutants results in increased abundance of the compound] which results in decreased expression of CHMP5 mRNA (PMID 37586242)
- [Air Pollutants results in increased abundance of the compound] which results in decreased expression of CHN1 mRNA (PMID 37586242)
- [Air Pollutants results in increased abundance of the compound] which results in increased expression of CHPF mRNA (PMID 37586242)
- [[Vehicle Emissions results in increased abundance of the compound] which co-treated with Allergens] results in increased expression of CHRFAM7A mRNA (PMID 38851342)
- [Gasoline results in increased abundance of [the compound co-treated with Polycyclic Aromatic Hydrocarbons]] which results in increased expression of CHRNA5 mRNA (PMID 29432896)
- [[Vehicle Emissions results in increased abundance of the compound] which co-treated with Allergens] results in increased expression of CHRNA5 mRNA (PMID 38851342)
- [Air Pollutants results in increased abundance of the compound] which results in increased expression of CHRNE mRNA (PMID 37586242)
- [Air Pollutants results in increased abundance of the compound analog] which results in decreased expression of CHST12 mRNA (PMID 38156290)
- [Air Pollutants results in increased abundance of the compound] which results in decreased expression of CHST12 mRNA (PMID 38156290)
- [Air Pollutants results in increased abundance of the compound] which results in decreased expression of CHST14 mRNA (PMID 38156290)
- [Vehicle Emissions results in increased abundance of the compound] which results in decreased expression of CHST14 mRNA (PMID 36877189)
- [[Gasoline co-treated with 1-Butanol] results in increased abundance of [the compound co-treated with Polycyclic Aromatic Hydrocarbons]] which results in decreased expression of CHST15 mRNA (PMID 29432896)
- [[Gasoline co-treated with Ethanol] results in increased abundance of [the compound co-treated with Polycyclic Aromatic Hydrocarbons]] which results in decreased expression of CHST15 mRNA (PMID 29432896)
- [Gasoline results in increased abundance of [the compound co-treated with Polycyclic Aromatic Hydrocarbons]] which results in decreased expression of CHST15 mRNA (PMID 29432896)
- [Vehicle Emissions results in increased abundance of the compound] which results in increased expression of CHST6 mRNA (PMID 26039251)
- [Air Pollutants results in increased abundance of the compound] which results in decreased expression of CHST7 mRNA (PMID 37586242)
- [[Gasoline co-treated with 1-Butanol] results in increased abundance of [the compound co-treated with Polycyclic Aromatic Hydrocarbons]] which results in decreased expression of CHST7 mRNA (PMID 29432896)
- [Air Pollutants results in increased abundance of the compound] which results in decreased expression of CHSY1 mRNA (PMID 37586242)
- [Air Pollutants results in increased abundance of the compound] which results in decreased expression of CHSY3 mRNA (PMID 37586242)
- [[Gasoline co-treated with isobutyl alcohol] results in increased abundance of [the compound co-treated with Polycyclic Aromatic Hydrocarbons]] which results in decreased expression of CHTOP mRNA (PMID 29432896)
- [Vehicle Emissions results in increased abundance of the compound] which affects the expression of CHTOP mRNA (PMID 36877189)
- [Air Pollutants results in increased abundance of the compound] which results in decreased expression of CHUK mRNA (PMID 37586242)
- [MIR149 mRNA affects the susceptibility to [Air Pollutants results in increased abundance of the compound]] which results in decreased expression of CHUK protein (PMID 34331613)
- [TAB2 mRNA affects the susceptibility to [Air Pollutants results in increased abundance of the compound]] which results in increased expression of CHUK protein (PMID 34331613)
- [Vehicle Emissions results in increased abundance of the compound] which results in decreased expression of CHURC1-FNTB mRNA (PMID 36877189)
- [Air Pollutants results in increased abundance of the compound] which results in decreased expression of CIAO2A mRNA (PMID 37586242)
- [Air Pollutants results in increased abundance of the compound] which results in decreased expression of CIB1 mRNA (PMID 38156290)
- [Air Pollutants results in increased abundance of the compound] which results in increased expression of CIITA mRNA (PMID 37586242)
- [Vehicle Emissions results in increased abundance of the compound] which results in increased expression of CILK1 mRNA (PMID 36877189)
- [Air Pollutants results in increased abundance of the compound] which results in decreased expression of CIP2A mRNA (PMID 37586242)
- [[Gasoline co-treated with Ethanol] results in increased abundance of [the compound co-treated with Polycyclic Aromatic Hydrocarbons]] which results in increased expression of CIRBP mRNA (PMID 29432896)
- [Air Pollutants results in increased abundance of the compound] which results in decreased expression of CISD1 mRNA (PMID 37586242)
- [Air Pollutants results in increased abundance of the compound] which results in decreased expression of CIT mRNA (PMID 38156290)
- [Air Pollutants results in increased abundance of the compound analog] which results in decreased expression of CITED2 mRNA (PMID 38156290)
- [Air Pollutants results in increased abundance of the compound] which results in decreased expression of CITED2 mRNA (PMID 38156290)
- [[Gasoline co-treated with 1-Butanol] results in increased abundance of [the compound co-treated with Polycyclic Aromatic Hydrocarbons]] which results in increased expression of CITED2 mRNA (PMID 29432896)
- [Vehicle Emissions results in increased abundance of the compound] which results in increased expression of CITED2 mRNA (PMID 36877189)
- [Air Pollutants results in increased abundance of the compound] which results in increased expression of CITED4 mRNA (PMID 37586242)
- [[Gasoline co-treated with 1-Butanol] results in increased abundance of [the compound co-treated with Polycyclic Aromatic Hydrocarbons]] which results in increased expression of CITED4 mRNA (PMID 29432896)
- [[Gasoline co-treated with isobutyl alcohol] results in increased abundance of [the compound co-treated with Polycyclic Aromatic Hydrocarbons]] which results in increased expression of CITED4 mRNA (PMID 29432896)
- [Air Pollutants results in increased abundance of the compound] which results in decreased expression of CKAP2L mRNA (PMID 37586242)
- [Air Pollutants results in increased abundance of the compound analog] which results in decreased expression of CKB mRNA (PMID 38156290)
- [Air Pollutants results in increased abundance of the compound] which results in decreased expression of CKB mRNA (PMID 38156290)
- [[Gasoline co-treated with isobutyl alcohol] results in increased abundance of [the compound co-treated with Polycyclic Aromatic Hydrocarbons]] which results in decreased expression of CKLF mRNA (PMID 29432896)
- [Air Pollutants results in increased abundance of the compound] which results in decreased expression of CKMT1A mRNA (PMID 38156290)
- [[Gasoline co-treated with 1-Butanol] results in increased abundance of [the compound co-treated with Polycyclic Aromatic Hydrocarbons]] which results in increased expression of CKMT1A mRNA (PMID 29432896)
- [[Gasoline co-treated with Ethanol] results in increased abundance of [the compound co-treated with Polycyclic Aromatic Hydrocarbons]] which results in increased expression of CKMT1A mRNA (PMID 29432896)
- [Air Pollutants results in increased abundance of the compound] which results in decreased expression of CKMT1B mRNA (PMID 38156290)
- [Air Pollutants results in increased abundance of the compound] which results in decreased expression of CKS1B mRNA (PMID 37586242)
- [Air Pollutants results in increased abundance of the compound] which results in decreased expression of CKS2 mRNA (PMID 37586242, 38156290)
- [[Gasoline co-treated with 1-Butanol] results in increased abundance of [the compound co-treated with Polycyclic Aromatic Hydrocarbons]] which results in decreased expression of CKS2 mRNA (PMID 29432896)
- [[Gasoline co-treated with Ethanol] results in increased abundance of [the compound co-treated with Polycyclic Aromatic Hydrocarbons]] which results in decreased expression of CKS2 mRNA (PMID 29432896)
- [[Gasoline co-treated with isobutyl alcohol] results in increased abundance of [the compound co-treated with Polycyclic Aromatic Hydrocarbons]] which results in decreased expression of CKS2 mRNA (PMID 29432896)
- [Gasoline results in increased abundance of [the compound co-treated with Polycyclic Aromatic Hydrocarbons]] which results in decreased expression of CKS2 mRNA (PMID 29432896)
- [Air Pollutants results in increased abundance of the compound analog] which results in decreased expression of CLCA2 mRNA (PMID 38156290)
- [Air Pollutants results in increased abundance of the compound] which results in decreased expression of CLCA2 mRNA (PMID 38156290)
- 2-methyl-2H-pyrazole-3-carboxylic acid (2-methyl-4-o-tolylazophenyl)amide inhibits the reaction [the compound results in increased expression of CLCA4 mRNA] (PMID 28655636)
- [Vehicle Emissions results in increased abundance of the compound] which results in decreased expression of CLCC1 mRNA (PMID 36877189)
- [Air Pollutants results in increased abundance of the compound] which results in increased expression of CLCF1 mRNA (PMID 38156290)
- [[Gasoline co-treated with 1-Butanol] results in increased abundance of [the compound co-treated with Polycyclic Aromatic Hydrocarbons]] which results in increased expression of CLCF1 mRNA (PMID 29432896)
- [Gasoline results in increased abundance of [the compound co-treated with Polycyclic Aromatic Hydrocarbons]] which results in increased expression of CLCF1 mRNA (PMID 29432896)
- [Vehicle Emissions results in increased abundance of the compound] which results in increased expression of CLCN3 mRNA (PMID 36877189)
- [[Gasoline co-treated with 1-Butanol] results in increased abundance of [the compound co-treated with Polycyclic Aromatic Hydrocarbons]] which results in decreased expression of CLCN6 mRNA (PMID 29432896)
- [[Gasoline co-treated with isobutyl alcohol] results in increased abundance of [the compound co-treated with Polycyclic Aromatic Hydrocarbons]] which results in decreased expression of CLCN6 mRNA (PMID 29432896)
- [Gasoline results in increased abundance of [the compound co-treated with Polycyclic Aromatic Hydrocarbons]] which results in decreased expression of CLCN6 mRNA (PMID 29432896)
- 10-(6'-plastoquinonyl)decyltriphenylphosphonium inhibits the reaction [the compound results in decreased expression of CLDN1 mRNA] (PMID 39393465)
- Acetylcysteine inhibits the reaction [the compound results in decreased expression of CLDN1 protein] (PMID 29235125, 32687961)
- [Air Pollutants results in increased abundance of the compound analog] which results in increased expression of CLDN1 mRNA (PMID 38156290)
- [Air Pollutants results in increased abundance of the compound] which results in increased expression of CLDN1 mRNA (PMID 38156290)
- [[Gasoline co-treated with 1-Butanol] results in increased abundance of [the compound co-treated with Polycyclic Aromatic Hydrocarbons]] which results in increased expression of CLDN1 mRNA (PMID 29432896)
- [[Gasoline co-treated with Ethanol] results in increased abundance of [the compound co-treated with Polycyclic Aromatic Hydrocarbons]] which results in increased expression of CLDN1 mRNA (PMID 29432896)
- [[Gasoline co-treated with isobutyl alcohol] results in increased abundance of [the compound co-treated with Polycyclic Aromatic Hydrocarbons]] which results in increased expression of CLDN1 mRNA (PMID 29432896)
- [Gasoline results in increased abundance of [the compound co-treated with Polycyclic Aromatic Hydrocarbons]] which results in increased expression of CLDN1 mRNA (PMID 29432896)
- [Vehicle Emissions results in increased abundance of the compound] which results in decreased expression of CLDN12 mRNA (PMID 36877189)
- [Air Pollutants results in increased abundance of the compound] which results in increased expression of CLDN15 mRNA (PMID 35653832, 38156290)
- [Air Pollutants results in increased abundance of the compound] which results in increased expression of CLDN18 mRNA (PMID 37586242)
- [Air Pollutants results in increased abundance of the compound] which results in increased expression of CLDN3 mRNA (PMID 37586242)
- [Air Pollutants results in increased abundance of the compound analog] which results in increased expression of CLDN4 mRNA (PMID 38156290)
- [Air Pollutants results in increased abundance of the compound] which results in increased expression of CLDN4 mRNA (PMID 38156290)
- [Air Pollutants results in increased abundance of the compound] which results in decreased expression of CLDN5 mRNA (PMID 38200189)
- N-(1,2,3,5,6,7-hexahydro-S-indacen-4-ylcarbamoyl)-4-(2-hydroxy-2-propanyl)-2-furansulfonamide inhibits the reaction [the compound results in decreased expression of CLDN5 protein] (PMID 33159583)
- NOTCH1 protein affects the reaction [the compound results in decreased expression of CLDN5 protein] (PMID 33159583)
- [[Gasoline co-treated with 1-Butanol] results in increased abundance of [the compound co-treated with Polycyclic Aromatic Hydrocarbons]] which results in increased expression of CLDN7 mRNA (PMID 29432896)
- [[Gasoline co-treated with Ethanol] results in increased abundance of [the compound co-treated with Polycyclic Aromatic Hydrocarbons]] which results in increased expression of CLDN7 mRNA (PMID 29432896)
- [Gasoline results in increased abundance of [the compound co-treated with Polycyclic Aromatic Hydrocarbons]] which results in increased expression of CLDN7 mRNA (PMID 29432896)

Compound: Particulate Matter (MeSH D052638)
